BioModels BIOMD0000000481: Stötzel2012 - Bovine estrous cycle, synchronization with prostaglandin F2α

Organism: Bos taurus
Publication: PMID 22980082
Annotated as: GO:0042698, GO:0034696, DOID:1100

Compartments: default (size 1) FMA:70779

Species
- GnRH_Pit: unknown; initial 0.219992; UniProt Q0VBW7; FMA:13889
- LH_Pit: unknown; initial 2.25001; FMA:13889; UniProt P01217 CGA
- LH_Bld: unknown; initial 0.00633683; FMA:9670; UniProt P01217 CGA
- GnRH_Hyp: unknown; initial 0.740639; UniProt Q0VBW7; FMA:62008
- FSH_Pit: unknown; initial 0.00579109; FMA:13889; UniProt P04837 FSHB
- FSH_Bld: unknown; initial 0.0168605; FMA:9670; UniProt P04837 FSHB
- Foll: unknown; initial 0.0286571; FMA:18640
- CL: unknown; initial 0.314394; FMA:18619
- E2: unknown; initial 0.163691; CHEBI:23965
- P4: unknown; initial 0.120193; CHEBI:17026
- Inh: unknown; initial 0.49371; UniProt P07994 INHA
- OT: unknown; initial 0.11173; CHEBI:7872
- Enz: unknown; initial 5.83627e-05
- PGF: unknown; initial 0.000362064; CHEBI:15553
- IOF: unknown; initial 0.133415; FMA:9669; FMA:7209
- src_GnRH: degraded; initial 0; fixed
- src_E2: degraded; initial 0; fixed
- src_P4: degraded; initial 0; fixed
- src_Inh: degraded; initial 0; fixed
- src_OT: degraded; initial 0; fixed
- src_Enz: degraded; initial 0; fixed
- src_PGF: degraded; initial 0; fixed
- src_LH: degraded; initial 0; fixed
- src_FSH: degraded; initial 0; fixed
- snk_GnRH_Hyp: degraded; initial 0; fixed
- src_GnRH_Pit: degraded; initial 0; fixed
- src_Foll: degraded; initial 0; fixed
- src_IOF: degraded; initial 0; fixed
- src_CL: degraded; initial 0; fixed
- snk_Inh: degraded; initial 0; fixed
- snk_P4: degraded; initial 0; fixed
- snk_E2: degraded; initial 0; fixed
- snk_GnRH_Pit: degraded; initial 0; fixed
- snk_LH: degraded; initial 0; fixed
- snk_FSH: degraded; initial 0; fixed
- snk_IOF: degraded; initial 0; fixed
- snk_CL: degraded; initial 0; fixed
- snk_Enz: degraded; initial 0; fixed
- snk_OT: degraded; initial 0; fixed
- snk_PGF: degraded; initial 0; fixed
- snk_Foll: degraded; initial 0; fixed
- PGF_syn: symbol species_1; initial 0; fixed

Reactions
1. re1: LH_Pit => LH_Bld
   stimulators: GnRH_Pit
   modifier: LH_Pit
   rate = default * function_1(GnRH_Pit, LH_Pit, default, par35, par36, par37)
2. re2: FSH_Pit => FSH_Bld
   stimulators: E2, P4, GnRH_Pit
   modifier: FSH_Pit
   rate = default * function_2(E2, FSH_Pit, GnRH_Pit, P4, default, par23, par24, par25, par26, par27, par28, par30)
3. re3: GnRH_Hyp => snk_GnRH_Hyp
   inhibitors: E2, P4
   modifier: GnRH_Hyp
   rate = default * function_3(E2, GnRH_Hyp, P4, default, par3, par4, par5, par6, par7)
4. re4: src_CL => CL
   stimulators: Foll, CL, LH_Bld
   rate = default * function_4(CL, Foll, LH_Bld, default, par47, par48, par62, par63, par64)
5. re5: src_GnRH => GnRH_Hyp
   inhibitors: GnRH_Hyp
   rate = default * function_5(GnRH_Hyp, default, par1, par2)
6. re6: src_E2 => E2
   stimulators: Foll
   rate = default * function_6(Foll, default, par76)
7. re7: src_P4 => P4
   stimulators: CL
   rate = default * function_7(CL, default, par71)
8. re8: src_Inh => Inh
   stimulators: Foll
   rate = default * function_8(Foll, default, par81)
9. re9: src_OT => OT
   stimulators: E2, CL
   rate = default * function_9(CL, E2, default, par91, par92)
10. re10: src_Enz => Enz
   stimulators: P4
   rate = default * function_10(P4, default, par86, par87)
11. re11: src_PGF => PGF
   stimulators: OT, Enz
   rate = default * function_11(Enz, OT, default, par56, par57, par58)
12. re12: GnRH_Pit => snk_GnRH_Pit
   modifier: GnRH_Pit
   rate = default * function_12(GnRH_Pit, default, par10)
13. re13: LH_Bld => snk_LH
   modifier: LH_Bld
   rate = default * function_13(LH_Bld, default, par38)
14. re14: FSH_Bld => snk_FSH
   modifier: FSH_Bld
   rate = default * function_14(FSH_Bld, default, par29)
15. re15: P4 => snk_P4
   modifier: P4
   rate = default * function_15(P4, default, par72)
16. re16: E2 => snk_E2
   modifier: E2
   rate = default * function_16(E2, default, par77)
17. re17: Inh => snk_Inh
   modifier: Inh
   rate = default * function_17(Inh, default, par82)
18. re18: OT => snk_OT
   modifier: OT
   rate = default * function_18(OT, default, par94)
19. re19: Enz => snk_Enz
   modifier: Enz
   rate = default * function_19(Enz, default, par89)
20. re20: PGF => snk_PGF
   modifier: PGF
   rate = default * function_20(PGF, default, par59)
21. re21: IOF => snk_IOF
   modifier: IOF
   rate = default * function_21(IOF, default, par98)
22. l: Foll => snk_Foll
   stimulators: P4, LH_Bld
   modifier: Foll
   rate = default * function_22(Foll, LH_Bld, P4, default, par45, par46, par47, par48)
23. re23: CL => snk_CL
   stimulators: IOF
   modifier: CL
   rate = default * function_23(CL, IOF, default, par65, par66)
24. re24: src_LH => LH_Pit
   stimulators: E2
   inhibitors: P4
   rate = default * function_24(E2, P4, default, par31, par32, par33, par34)
25. re25: src_FSH => FSH_Pit
   inhibitors: Inh
   rate = default * function_25(Inh, default, par21, par22)
26. re26: src_GnRH_Pit => GnRH_Pit
   stimulators: GnRH_Hyp
   inhibitors: E2, P4
   rate = default * function_26(E2, GnRH_Hyp, P4, default, par3, par4, par5, par6, par7, par8, par9)
27. re27: src_Foll => Foll
   stimulators: FSH_Bld, Foll
   rate = default * function_27(FSH_Bld, Foll, default, par41, par42, par43)
28. re28: src_IOF => IOF
   stimulators: CL, PGF
   rate = default * function_28(CL, PGF, default, par95, par96, par97)

Rules and equations
- parameter_4 = {time - parameter_5 if time > parameter_5; otherwise 0}
- parameter_6 = PGF + species_1
- d(species_1)/dt = ModelValue_60 * ModelValue_61 * ModelValue_61 * parameter_4 * exp((-ModelValue_61) * parameter_4) - parameter_3 * species_1

Functions
- function_1(GnRH_Pit, LH_Pit, default, par35, par36, par37) = (par37 + par35 * (GnRH_Pit * default)^5 / ((GnRH_Pit * default)^5 + par36^5)) * LH_Pit * default / default
- function_2(E2, FSH_Pit, GnRH_Pit, P4, default, par23, par24, par25, par26, par27, par28, par30) = (par30 + par23 * (P4 * default)^2 / ((P4 * default)^2 + par24^2) + par25 * par26^2 / ((E2 * default)^2 + par26^2) + par27 * GnRH_Pit * default / (par28 + GnRH_Pit * default)) * FSH_Pit * default / default
- function_3(E2, GnRH_Hyp, P4, default, par3, par4, par5, par6, par7) = (par3 * (par5^2 / (par5^2 + (P4 * default)^2) + par4^2 / (par4^2 + (E2 * default)^2) - par5^2 / (par5^2 + (P4 * default)^2) * par4^2 / (par4^2 + (E2 * default)^2)) + par6 * par7^2 / ((P4 * default)^2 + par7^2)) * GnRH_Hyp * default / default
- function_4(CL, Foll, LH_Bld, default, par47, par48, par62, par63, par64) = (par62 * par47 * (LH_Bld * default)^2 / ((LH_Bld * default)^2 + par48^2) * Foll * default + par63 * (CL * default)^2 / ((CL * default)^2 + par64^2)) / default
- function_5(GnRH_Hyp, default, par1, par2) = par2 * (1 - GnRH_Hyp * default / par1) / default
- function_6(Foll, default, par76) = par76 * (Foll * default)^2 / default
- function_7(CL, default, par71) = par71 * (CL * default)^2 / default
- function_8(Foll, default, par81) = par81 * (Foll * default)^2 / default
- function_9(CL, E2, default, par91, par92) = par91 * (E2 * default)^2 / ((E2 * default)^2 + par92^2) * (CL * default)^2 / default
- function_10(P4, default, par86, par87) = par86 * (P4 * default)^5 / ((P4 * default)^5 + par87^5) / default
- function_11(Enz, OT, default, par56, par57, par58) = par56 * Enz^5 / (Enz^5 + par57^5) * (OT * default)^2 / ((OT * default)^2 + par58^2) / default
- function_12(GnRH_Pit, default, par10) = par10 * GnRH_Pit * default / default
- function_13(LH_Bld, default, par38) = par38 * LH_Bld * default / default
- function_14(FSH_Bld, default, par29) = par29 * FSH_Bld * default / default
- function_15(P4, default, par72) = par72 * P4 * default / default
- function_16(E2, default, par77) = par77 * E2 * default / default
- function_17(Inh, default, par82) = par82 * Inh * default / default
- function_18(OT, default, par94) = par94 * OT * default / default
- function_19(Enz, default, par89) = par89 * Enz / default
- function_20(PGF, default, par59) = par59 * PGF * default / default
- function_21(IOF, default, par98) = par98 * IOF * default / default
- function_22(Foll, LH_Bld, P4, default, par45, par46, par47, par48) = (par45 * (P4 * default)^5 / ((P4 * default)^5 + par46^5) + par47 * (LH_Bld * default)^2 / ((LH_Bld * default)^2 + par48^2)) * Foll * default / default
- function_23(CL, IOF, default, par65, par66) = par65 * (IOF * default)^5 / ((IOF * default)^5 + par66^5) * CL * default / default
- function_24(E2, P4, default, par31, par32, par33, par34) = (par31 * (E2 * default)^2 / ((E2 * default)^2 + par32^2) + par33 * par34^2 / (par34^2 + (P4 * default)^2)) / default
- function_25(Inh, default, par21, par22) = par21 * par22^5 / (par22^5 + (Inh * default)^5) / default
- function_26(E2, GnRH_Hyp, P4, default, par3, par4, par5, par6, par7, par8, par9) = par8 * (E2 * default)^5 / ((E2 * default)^5 + par9^5) * (par3 * (par5^2 / (par5^2 + (P4 * default)^2) + par4^2 / (par4^2 + (E2 * default)^2) - par5^2 / (par5^2 + (P4 * default)^2) * par4^2 / (par4^2 + (E2 * default)^2)) + par6 * par7^2 / ((P4 * default)^2 + par7^2)) * GnRH_Hyp * default / default
- function_27(FSH_Bld, Foll, default, par41, par42, par43) = par41 * (FSH_Bld * default)^2 / ((par42 * par43^2 / (par43^2 + (Foll * default)^2))^2 + (FSH_Bld * default)^2) / default
- function_28(CL, PGF, default, par95, par96, par97) = par95 * (PGF * default)^5 / ((PGF * default)^5 + par96^5) * (CL * default)^10 / ((CL * default)^10 + par97^10) / default

Parameters
par2 (k_G) = 2.75; par1 (GnRH_max) = 16; par3 (h_P4&E2_G) = 2.05; par4 (T_E2_G1) = 0.0972; par5 (T_p4_G1) = 0.35; par6 (h_p4_G2) = 1.91; par7 (T_p4_G2) = 0.252; par8 (h_e2_g2) = 0.99; par9 (T_e2_g2) = 0.648; par10 (cl_G) = 1.63; par21 (h_inh_fsh) = 4.21; par22 (T_inh_fsh) = 0.118
par23 (h_p4_fsh) = 0.293; par24 (T_p4_fsh) = 0.152; par25 (h_e2_fsh) = 0.396; par26 (T_e2_fsh) = 0.312; par27 (h_gnrh_fsh) = 1.23; par28 (T_gnrh_fsh) = 0.0708; par29 (cl_fsh) = 2.73; par30 (b_fsh) = 0.948; par31 (h_e2_lh) = 0.376; par32 (T_e2_lh) = 0.243; par33 (h_p4_lh) = 2.71; par34 (T_p4_lh) = 0.0269
par35 (h_gnrh_lh) = 2.22; par36 (T_gnrh_lh) = 0.69; par37 (b_lh) = 0.0141; par38 (cl_lh) = 12; par41 (h_fsh_foll) = 0.562; par42 (T_fsh_foll) = 0.57; par43 (T_foll_fsh) = 0.22; par45 (h_p4_fsh_2) = 1.1; par46 (T_p4_foll) = 0.126; par47 (h_lh_foll) = 3.49; par48 (T_lh_Foll) = 0.171; par56 (h_enz_pgf) = 53.91
par57 (T_enz_pgf) = 1.43; par58 (T_ot_pgf) = 1.087; par59 (cl_pgf) = 1.23; par62 (SF_CL) = 0.2; par63 (h_cl_cl) = 0.0353; par64 (T_cl_cl) = 0.1; par65 (h_iof_cl) = 41.39; par66 (T_iof_cl) = 1.32; par71 (k_cl_p4) = 2.25; par72 (cl_p4) = 1.41; par76 (k_foll_e2) = 2.19; par77 (cl_e2) = 1.23
par81 (k_foll_inh) = 1.41; par82 (cl_inh) = 0.475; par86 (h_p4_enz) = 3.58; par87 (T_p4_enz) = 0.77; par89 (cl_enz) = 2.98; par91 (h_e2cl_ot) = 1.59; par92 (T_e2_ot) = 0.143; par94 (cl_ot) = 0.644; par95 (h_pg_iof) = 39.68; par96 (T_pg_ot) = 1.22; par97 (T_cl_iof) = 0.6; par98 (cl_iof) = 0.298
parameter_1 (D) = 3.7; parameter_2 (beta) = 100; parameter_3 (c_PGF_syn) = 5.5; parameter_5 (t_D) = 0; parameter_7 (quantity_1) = 0; ModelValue_60 (Initial for D) = 3.7; ModelValue_61 (Initial for beta) = 100

Initial assignments
- ModelValue_60 = parameter_1
- ModelValue_61 = parameter_2